EC 1.4.1.2: glutamate dehydrogenase (BRENDA) (part 9 of 13)

Post-translational modification:
- nitrosylation (results reveal both hemin-H2O2-NO2 and 3-morpholinosydnonimine hydrochloride can cause inactivation of GDH through protein oxidation and tyrosine nitration, the impact of the effect of protein oxidation (not thiol oxidation) on enzyme activity is stronger than that of protein tyrosine nitration. Mass spectrometric analysis indicate that nitrated tyrosine residues by hemin-H2O2-NO2 are Tyr262 and Tyr471 while by 3-morpholinosydnonimine hydrochloride are Tyr401 and Tyr493); Bos taurus [Zhang 2009]
- phosphoprotein (enzyme is present in active phosphorylated form in hyphal cells); Benjaminiella poitrasii [Joshi 2013]
- phosphoprotein (isozyme Gdh2p can be converted from an active NAD-dependent glutamate dehydrogenase to an inactive form by phosphorylation through cAMP-dependent and cAMP-independent protein kinases); Saccharomyces cerevisiae [Mara 2018]
- proteolytic modification (the N-terminal peptide preceding domain I is a mitochondrial targeting signal, the predicted cleavage site is Leu17-Leu18 followed by an potassium coordination site (Ser27, Ile30)); Arabidopsis thaliana [Grzechowiak 2020]
- proteolytic modification (the N-terminal peptide preceding domain I is a mitochondrial targeting signal, with a predicted cleavage site for mitochondrial processing peptidase (MPP) at Leu17-Leu18 that is followed by an unexpected potassium coordination site (Ser27, Ile30)); Arabidopsis thaliana [Grzechowiak 2020]

Variants:
- YALI0E09603g gene deletion followed by growth on different carbon and nitrogen sources, and enzyme overexpression. Disruption of ylGDH1 and ylGDH2 (gdh1DELTA gdh2DELTA) completely abolishes both NADP- and NAD-GDH activities; Yarrowia lipolytica [Trotter 2020]
- an active chimera (CEC) consisting of the substrate-binding domain (domain I) of CsGDH and the coenzyme-binding domain (domain II) of Escherichia coli GDH is generated. Kinetic constants of chimeric protein: Km values for substrates L-glutamate, 2-oxoglutarate, NH4Cl highly increased compared to wild-type, Vmax values also highly increased compared to wild-type. The CEC chimera, like Escherichia coli GDH, has a marked preference for NADP(H) as coenzyme. selectivity for the phosphorylated coenzyme does indeed reside solely in domain II. Positive cooperativity toward L-glutamate, characteristic of wild-type CsGDH, retains with domain I. Although glutamate cooperativity occurs only at higher pH values in the wild-tpye CsGDH, the chimeric protein shows it over the full pH range explored. The chimera is capable of catalyzing severalfold higher reaction rates (Vmax) in both directions than either of the parent enzymes from which it is constructed; [Clostridium] symbiosum [Sharkey 2009]
- chimaeric protein consisting of domain I from NAD+-dependent GDH of Clostridium symbiosum, residues 1-200, domain II from NADP+-dependent GDH of Escherichia coli, residues 201-404 and the C-terminal helix again from Clostridium symbiosum, residues 405-448 which re-enters domain I. Domain II maintains its structural and functional integrity independent of the hinge and domain I. The enzyme is fully functional and retains the preference for NADP+ cofactor from the parent E. coli domain II; [Clostridium] symbiosum [Oliveira 2016]
- construction of an enzyme deletion DELTAgdh2 mutant, the mutant shows less than 15-20% of wild-type activity, but DELTAgdh3 shows 20fold increased NAD+-dependent GDH activity, EC 1.4.1.2, genotypes and phenotypes, overview; Saccharomyces cerevisiae [Tang 2011]
- site-directed mutagenesis to alter substrate specificity in phenylalanine dehydrogenase and varying strengths of binding of the wrong enantiomer in engineered mutant enzyme and implications for resolution of racemates, overview; Homo sapiens, Bos taurus [Engel 2011]
- C1141T (no large changes in catalytic activity); Janthinobacterium lividum [Kawakami 2014]
- C1141T (residue C1141 is responsible for the inhibition of enzyme activity by HgCl2, and HgCl2 functions as an activating compound for mutant C1141T); Janthinobacterium lividum [Kawakami 2014]
- C825G (no large changes in catalytic activity); Janthinobacterium lividum [Kawakami 2014]
- C872R (no large changes in catalytic activity); Janthinobacterium lividum [Kawakami 2014]
- D165H (site-directed mutagenesis, catalytically inactive mutant); [Clostridium] symbiosum [Engel 2011]
- D165N (residual 2% of wild-type activity when purified after expression in Escherichia coli at 37°C, cells induced at 8°C are 1000fold less active than that produced at 37°C, spontaneous deamidation, which depends on the residual catalytic machinery of the mutated GDH active site); [Clostridium] symbiosum [Paradisi 2005a]
- D165N/K125A (correctly folded, no significant deamidation); [Clostridium] symbiosum [Paradisi 2005b]
- D245K (site-directed mutagenesis, discrimination against NADPH by factor 32, compared to 1000 for the wild-type enzyme); Peptoniphilus asaccharolyticus [BRENDA reference 726044]
- D245K (the mutation shows reduced activity and 36.4fold discrimination against NADPH compared to NADH); Peptoniphilus asaccharolyticus [Carrigan 2007]
- D263K (site-directed mutagenesis, the mutant shows altered binding kinetics for cofactors compared to the wild-type enzyme, the mutant shows increased dissociation constants for NAD+, NADH, and NADPH, but decreased for DTNB leading to inactivation by the inhibitor); [Clostridium] symbiosum [Griffin 2010]
- D263K (site-directed mutagenesis, the mutant shows altered cofactor specificity compared to the wild-type enzyme); [Clostridium] symbiosum [Sharkey 2012]
- D869A (no large changes in catalytic activity); Janthinobacterium lividum [Kawakami 2014]
- D885A (complete loss of activtiy); Janthinobacterium lividum [Kawakami 2014]
- E243D (site-directed mutagenesis, substitution of Asp for Glu in E243D produces a shift in favour of NADPH by virtue of a threefold increase in the Km for NAD+ and a threefold decrease in that for NADP+, resulting in a 9fold shift in the overall discrimination factor, discrimination against NADPH by factor 130, compared to 1000 for the wild-type enzyme); Peptoniphilus asaccharolyticus [BRENDA reference 726044]
- E243D (site-directed mutagenesis, the enzyme shows impaired NADH binding and catalytic activity due to the disruption of hydrogen bonds with 2'-OH and 3'-OH groups of ribose); Peptoniphilus asaccharolyticus [Oliveira 2012]
- E243D (the mutation shows reduced activity and 130fold discrimination against NADPH compared to NADH); Peptoniphilus asaccharolyticus [Carrigan 2007]
- E243K (site-directed mutagenesis, discrimination against NADPH by a factor below 130, compared to 1000 for the wild-type enzyme); Peptoniphilus asaccharolyticus [BRENDA reference 726044]
- E243K (site-directed mutagenesis, the enzyme shows highly impaired NADH binding, inability of E243K to effectively switch to NADPH, which may be explained by the position of the P7 side chain, which is not be ideal for binding to the 2'-phosphate); Peptoniphilus asaccharolyticus [Oliveira 2012]
- E243K (the mutation shows reduced activity and almost no discrimination against NADPH compared to NADH); Peptoniphilus asaccharolyticus [Carrigan 2007]
- E243R (the mutation shows reduced activity and almost no discrimination against NADPH compared to NADH); Peptoniphilus asaccharolyticus [Carrigan 2007]
- E27F (improved thermostability as compared to wild-type); Bacillus subtilis [Khan 2005b]
- E27K (slightly improved thermostability as compared to wild-type); Bacillus subtilis [Khan 2005b]
- E27V (slightly improved thermostability as compared to wild-type); Bacillus subtilis [Khan 2005b]
- F187D (dimeric form of enzyme); [Clostridium] symbiosum [Pasquo 1996]
- F232S/P262S/D263K (site-directed mutagenesis, the mutant shows switched cofactor spcificity compared to the wild-type enzyme, it has high activity with NADPH/NADP+); [Clostridium] symbiosum [BRENDA reference 726044]
- F238S (site-directed mutagenesis, the mutant shows altered binding kinetics for cofactors compared to the wild-type enzyme, the mutant shows increased dissociation constants); [Clostridium] symbiosum [Griffin 2010]
- F238S/P262S (site-directed mutagenesis, the mutant shows altered binding kinetics for cofactors compared to the wild-type enzyme, the mutant shows increased dissociation constants); [Clostridium] symbiosum [Griffin 2010]
- F238S/P262S (site-directed mutagenesis, the mutant shows altered cofactor specificity compared to the wild-type enzyme); [Clostridium] symbiosum [Sharkey 2012]
- F238S/P262S/D263K/N290G (site-directed mutagenesis, the mutant shows altered cofactor specificity compared to the wild-type enzyme); [Clostridium] symbiosum [Sharkey 2012]
- F238S/P262S/N290G (site-directed mutagenesis, the mutant shows altered cofactor specificity compared to the wild-type enzyme); [Clostridium] symbiosum [Sharkey 2012]
- F238S?P262S?D263K (site-directed mutagenesis, the mutant shows complete reversal in coenzyme selectivity from NAD(H) to NADP(H) with retention of high levels of catalytic activity for the second coenzyme); [Clostridium] symbiosum [Sharkey 2012]
- G255A (no significant thermostability); Bacillus subtilis [Khan 2005b]
- G376K (faster thermal inactivation, higher specific activity at 58°C); Thermotoga maritima [Lebbink 1999]
- G82K (dramatically switches to increased specificity for oxaloacetate, 280fold higher than those for 2-oxoglutarate); Bacillus subtilis [Khan 2005a]
- G82R (specific activity not drastically altered compared to the wild-type); Bacillus subtilis [Khan 2005a]
- K80R (specific activity not drastically altered compared to the wild-type); Bacillus subtilis [Khan 2005a]
- K810A (complete loss of activtiy); Janthinobacterium lividum [Kawakami 2014]
- K820A (complete loss of activtiy); Janthinobacterium lividum [Kawakami 2014]
- M101K (specific activity not drastically altered compared to the wild-type); Bacillus subtilis [Khan 2005a]
- M101S (dramatically switches to increased specificity for oxaloacetate, 495fold higher than those for 2-oxoglutarate); Bacillus subtilis [Khan 2005a]
- molecular biology (alpha-ketoglutarate dehydrogenase and GDH play a critical role in modulating alpha-ketoglutarate homeostasis); Pseudomonas fluorescens [Mailloux 2009]
- N290G (site-directed mutagenesis, the mutant shows altered cofactor specificity compared to the wild-type enzyme); [Clostridium] symbiosum [Sharkey 2012]
- N97D (faster thermal inactivation); Thermotoga maritima [Lebbink 1999]
- N97D/G376K (faster thermal inactivation, higher specific activity at 58°C); Thermotoga maritima [Lebbink 1999]
- P262S (site-directed mutagenesis, the mutant shows altered binding kinetics for cofactors compared to the wild-type enzyme, the mutant shows increased dissociation constants); [Clostridium] symbiosum [Griffin 2010]
- Q144C (improved thermostability as compared to wild-type); Bacillus subtilis [Khan 2005b]
- Q144D (slightly improved thermostability as compared to wild-type); Bacillus subtilis [Khan 2005b]
- Q144K (no improved thermostability as compared to wild-type); Bacillus subtilis [Khan 2005b]
- Q144R (highly improved thermostability as compared to wild-type); Bacillus subtilis [Khan 2005b]
- R784A (complete loss of activtiy); Janthinobacterium lividum [Kawakami 2014]
- S1142A (complete loss of activtiy); Janthinobacterium lividum [Kawakami 2014]
- V1139A (no large changes in catalytic activity); Janthinobacterium lividum [Kawakami 2014]
- W100R (no significant thermostability); Bacillus subtilis [Khan 2005b]
- W243F (decreased activity compared to the wild type enzyme, more thermostable than the wild type enzyme); [Clostridium] symbiosum [Hamza 2007]
- W243F (site-directed mutagenesis, catalytically impaired enzyme due to hindered glutamate binding, the mutant shows Michaelis-Menten kinetics); [Clostridium] symbiosum [Engel 2011]
- W244S (site-directed mutagenesis, reduced catalytic activity and altered cofactor specificity, importance of Trp244 is apparent from kinetic studies of W244S); Peptoniphilus asaccharolyticus [Oliveira 2012]
- W244S (the mutation shows reduced activity and 205fold discrimination against NADPH compared to NADH); Peptoniphilus asaccharolyticus [Carrigan 2007]
- W310F (more thermostable than the wild type enzyme); [Clostridium] symbiosum [Hamza 2007]
- W310F (site-directed mutagenesis, the mutant shows Michaelis-Menten kinetics); [Clostridium] symbiosum [Engel 2011]
- W393F (increased activity compared to the wild type enzyme, more thermostable than the wild type enzyme); [Clostridium] symbiosum [Hamza 2007]
- W393F (site-directed mutagenesis); [Clostridium] symbiosum [Engel 2011]
- W449F (decreased activity compared to the wild type enzyme, more thermostable than the wild type enzyme); [Clostridium] symbiosum [Hamza 2007]
- W449F (site-directed mutagenesis, the mutation does not affect the allosteric behaviour of the enzyme); [Clostridium] symbiosum [Engel 2011]
- W64F (65% wild type enzyme activity, less thermostable than the wild type enzyme); [Clostridium] symbiosum [Hamza 2007]
- W64F (site-directed mutagenesis, the mutation does not affect the allosteric behaviour of the enzyme); [Clostridium] symbiosum [Engel 2011]
- Y187M (no further stimulation of the mutated GDH isoenzymes by ADP in contrast to the wild-type); Homo sapiens [Lee 2005]

Subunits:
- GDH1 gene encodes a polypeptide subunit termed beta and GDH2 gene encodes alpha and the polypeptides can be assembled as homo- or heterohexamers composed of different ratios of alpha and beta, leading to the formation of seven active isoenzymes, complex pattern of isoenzymes, overview; Arabidopsis thaliana [Fontaine 2013]
- one subunit of AtGDH1 consists of domain I, which is involved in hexamer formation and substrate binding, and domain II, which binds the coenzyme. Most of the subunits in the crystal structures, including those in NAD+ complex, are in open conformation, with domain II forming a large (albeit variable) angle with domain I. One of the subunits of the AtGDH1-NAD+ hexamer contains a serendipitous 2-oxoglutarate molecule in the active site, causing a dramatic closure of the domains; Arabidopsis thaliana [Grzechowiak 2020]
- structure modelling of cofactor-bound enzyme, overview; [Clostridium] symbiosum [Sharkey 2012]
- three-dimensional structure and structure-activity relationship, modeling, comparison to other hyperthermophilic enzymes from Pyrococcus furiosus and Thermococcus litoralis, overview; Pyrobaculum islandicum [Ohshima 2012]
- x * 46905, calculated from sequence; Pyrobaculum islandicum [Kujo 1999]
- x * 54000, SDS-PAGE, x * 47950, sequence analysis; Haloferax mediterranei [Diaz 2006]
- dimer (2 * 160000, SDS-PAGE); Psychrobacter sp. [Camardella 2002b]
- dimer (2 * 54000, SDS-PAGE); Phycomyces blakesleeanus [Van Laere 1988]
- dimer (F187D mutant, 2 * 47000); [Clostridium] symbiosum [Pasquo 1996]
- dimer (NAD+-dependent enzyme, 2 * 160000, SDS-PAGE); Psychrobacter sp. [Camardella 2002a]
- heterohexamer (the alpha, beta, and gamma polypeptides, that comprise the enzyme, can be assembled into a complex combination of heterohexamers in roots); Arabidopsis thaliana [Fontaine 2013]
- hexamer; Nicotiana tabacum, Arabidopsis thaliana, Nicotiana plumbaginifolia [Forde 2007]
- hexamer ((alphabeta)3); Brassica napus [Watanabe 2011]
- hexamer (4 * 48000, about, SDS-PAGE); Peptoniphilus asaccharolyticus, [Clostridium] symbiosum [BRENDA reference 726044]
- hexamer (6 * 183000, SDS-PAGE); Streptomyces clavuligerus [Minambres 2000]
- hexamer (6 * 36000, SDS-PAGE); Pyrobaculum islandicum [Kujo 1998]
- hexamer (6 * 40000, SDS-PAGE); Salinibacter ruber [Bonete 2003]
- hexamer (6 * 42000, SDS-PAGE); Sporosarcina ureae [Jahns 1994]
- hexamer (6 * 42500, SDS-PAGE); Vitis vinifera, Clostridium botulinum [Loulakakis 1990, Hammer 1988]
- hexamer (6 * 43000, SDS-PAGE); Pyrococcus sp. [Jongsareejit 1998]
- hexamer (6 * 45000, SDS-PAGE); Lupinus luteus, Clostridioides difficile, Amphibacillus xylanus [Stone 1979, Anderson 1993, Jahns 1996]
- hexamer (6 * 46000, SDS-PAGE, 6 * 46587, MALDI-MS, 6 * 46553, sequence analysis); Bacillus subtilis [Khan 2005b]
- hexamer (6 * 47000, SDS-PAGE); Pyrobaculum islandicum [Goda 2005, Ohshima 2012]
- hexamer (6 * 48000, SDS-PAGE); Alicyclobacillus acidocaldarius, Thermus thermophilus [Consalvi 1994, Ruiz 1998]
- hexamer (6 * 48200, calculated); Pyrobaculum calidifontis [Wakamatsu 2013b]
- hexamer (6 * 48200, tagged recombinant enzyme, SDS-PAGE); Pyrobaculum calidifontis [Wakamatsu 2013a]
- hexamer (6 * 48500, SDS-PAGE); Synechocystis sp. [Chavez 1991]
- hexamer (6 * 51500, SDS-PAGE); Neurospora crassa [Strickland 1991]
- hexamer (6 * 54000, SDS-PAGE); Dictyostelium discoideum [Pamula 1991]
- hexamer (6 * 57500, SDS-PAGE); Bos taurus [Cho 1995]
- hexamer (each polypeptide consists of an N-terminal domain I that adopts an alpha/beta fold with 5 (mixed) beta-strands sandwiched between alpha-helices on both sides. The C-terminal NAD(P)+ binding domain II consists of a modified Rossmann fold with one of the beta-strands in the reverse orientation); Peptoniphilus asaccharolyticus [Oliveira 2012]
- hexamer (native PAGE); [Clostridium] symbiosum [Sharkey 2009]
- hexamer (x-ray crystallography); [Clostridium] symbiosum [Hamza 2007]
- hexamer or pentamer (5 * or 6 * 49000, SDS-PAGE); Peptoniphilus asaccharolyticus [Hornby 1984]
- homohexamer (6 * 169360, deduced from amino acid sequence); Janthinobacterium lividum [Kawakami 2007]
- homohexamer (6 * 170000, SDS-PAGE); Janthinobacterium lividum [Kawakami 2007]
- homohexamer (both in the apo form and in 1:1 complex with NAD+, it forms D3-symmetric homohexamers, composed of alpha-subunits); Arabidopsis thaliana [Grzechowiak 2020]
- homotrimer (method not specified); Thermus thermophilus [Bolivar 2009]
- multimer (x * 46015, calculated, x * 43000, SDS-PAGE); Clostridioides difficile [Lyerly 1991]
- tetramer (4 * 116000, SDS-PAGE); Cyberlindnera jadinii, Agaricus bisporus, Laccaria bicolor [Hemmings 1980, Kersten 1999, Garnier 1997]
- tetramer (4 * 116000, sedimentation equilibrium analysis after treatment with 6 M guanidine HCl and 0.5% mercaptoethanol); Neurospora crassa [Veronese 1974]
- tetramer (4 * 45000, SDS-PAGE); Chlorella sorokiniana [Meredith 1978]
- tetramer (4 * 58500, SDS-PAGE); Pisum sativum, Lemna minor [Scheid 1980]
- tetramer (4 * 97000, SDS-PAGE); Benjaminiella poitrasii [Joshi 2013]
- trimer (3 * 48000, SDS-PAGE); Clostridioides difficile [Girinathan 2014]

References:
[Chavez 1991] Chavez, S.; Candau, P. An NAD-specific glutamate dehydrogenase from cyanobacteria. Identification and properties (1991), FEBS Lett., 285, 35-38.
[Meredith 1978] Meredith, M.J.; Gronostajski, R.M.; Schmidt, R.R. Physical and kinetic properties of the nicotinamide adenine dinucleotide-specific glutamate dehydrogenase purified from Chlorella sorokiniana (1978), Plant Physiol., 61, 967-974.
[Stone 1979] Stone, S.R.; Copeland, L.; Kennedy, I.R. Glutamate dehydroenase of lupin nodules: Purification and properties (1979), Phytochemistry, 18, 1273-1278.
[Pamula 1991] Pamula, F.; Wheldrake, J.F. The NAD-dependent glutamate dehydrogenase from Dictyostelium discoideum: purification and properties (1991), Arch. Biochem. Biophys., 291, 225-230.
[Strickland 1991] Strickland, W.N.; Jacobson, J.W.; Strickland, M. The amino acid composition and some properties of the NAD+-specific glutamate dehydrogenase from Neurospora crassa (1991), Biochim. Biophys. Acta, 251, 21-30.
[Veronese 1974] Veronese, F.M.; Nyc, J.F.; Degani, Y.; Brown, D.M.; Smith, E.L. Nicotinamide adenine dinucleotide-specific glutamate dehydrogenase of Neurospora. I. Purification and molecular properties (1974), J. Biol. Chem., 249, 7922-7928.
[Loulakakis 1990] Loulakakis, C.A.; Roubelakis-Angelakis, K.A. Intracellular localization and properties of NADH-glutamate dehydrogenase from Vitis vinifera L.: Purification and characterization of the major leaf isoenzyme (1990), J. Exp. Bot., 41, 1223-1230.
[Van Laere 1988] Van Laere, A.J. Purification and properties of NAD-dependent glutamate dehydrogenase from Phycomyces spores (1988), J. Gen. Microbiol., 134, 1597-1601.
[Hammer 1988] Hammer, B.A.; Johnson, E.A. Purification, properties, and metabolic roles of NAD+-glutamate dehydrogenase in Clostridium botulinum 113B (1988), Arch. Microbiol., 150, 460-464.
[Scheid 1980] Scheid, H.W.; Ehmke, A.; Hartmann, T. Plant NAD-dependent glutamate dehydrogenase. Purification, molecular properties and metal ion activation of the enzymes from Lemna minor and Pisum sativum (1980), Z. Naturforsch. C, 35, 213-221.
[Hemmings 1980] Hemmings, B.A. Purification and properties of the phospho and dephospho forms of yeast NAD-dependent glutamate dehydrogenase (1980), J. Biol. Chem., 255, 7925-7932.
[Hornby 1984] Hornby, D.P.; Engel, P.C. Characterization of Peptostreptococcus asaccharolyticus glutamate dehydrogenase purified by dye-ligand chromatography (1984), J. Gen. Microbiol., 130, 2385-2394.
[Anderson 1993] Anderson, B.M.; Anderson, C.D.; Van Tassell, R.L.; Lyerly, D.M.; Wilkins, T.D. Purification and characterization of Clostridium difficile glutamate dehydrogenase (1993), Arch. Biochem. Biophys., 300, 483-488.
[Pasquo 1996] Pasquo, A.; Britton, K.L.; Stillman, T.J.; Rice, D.W.; Coelfen, H.; Harding, S.E.; Scandurra, R.; Engel, P.C. Construction of a dimeric form of glutamate dehydrogenase from Clostridium symbiosum by site-directed mutagenesis (1996), Biochim. Biophys. Acta, 1297, 149-158.
[Consalvi 1994] Consalvi, V.; Chiaraluce, R.; Millevoi, S.; Pasquo, A.; Politi, L.; De Rosa, M.; Scandurra, R. NAD-dependent glutamate dehydrogenase from the thermophilic eubacterium Bacillus acidocaldarius (1994), Comp. Biochem. Physiol. B, 109, 691-699.
[Camardella 2002a] Camardella, L.; Di Fraia, R.; Antignani, A.; Ciardiello, M.A.; di Prisco, G.; Coleman, J.K.; Buchon, L.; Guespin, J.; Russell, N.J. The Antarctic Psychrobacter sp. TAD1 has two cold-active glutamate dehydrogenases with different cofactor specificities. Characterisation of the NAD+-dependent enzyme (2002), Comp. Biochem. Physiol. A, 131, 559-567.
[Jahns 1994] Jahns, T.; Kaltwasser, H. Purification and properties of a heat-stable and cold-labile NAD-specific glutamate dehydrogenase from Sporosarcina ureae (1994), Arch. Microbiol., 161, 531-534.
[Kersten 1999] Kersten, M.A.S.H.; Muller, Y.; Baars, J.J.P.; Op den Camp, H.J.M.; Van der Drift, C.; Van Griensven, L.J.L.D.; Visser, J.; Schaap, P.J. NAD+-dependent glutamate dehydrogenase of the edible mushroom Agaricus bisporus: biochemical and molecular characterization (1999), Mol. Gen. Genet., 261, 452-462.
[Jongsareejit 1998] Jongsareejit, B.; Fujiwara, S.; Takagi, M.; Imanaka, T. Comparison of two glutamate producing enzymes from the hyperthermophilic archaeon Pyrococcus sp. KOD1 (1998), FEMS Microbiol. Lett., 158, 243-248.
[Garnier 1997] Garnier, A.; Berredjem, A.; Botton, B. Purification and characterization of the NAD-dependent glutamate dehydrogenase in the ectomycorrhizal fungus Laccaria bicolor (Maire) Orton (1997), Fungal Genet. Biol., 22, 168-176.
[Ruiz 1998] Ruiz, J.L.; Ferrer, J.; Camacho, M.; Bonete, M.J. NAD-specific glutamate dehydrogenase from Thermus thermophilus HB8: purification and enzymic properties (1998), FEMS Microbiol. Lett., 159, 15-20.
[Minambres 2000] Minambres, B.; Olivera, E.R.; Jensen, R.A.; Luengo, J.M. A new class of glutamate dehydrogenases (GDH) (2000), J. Biol. Chem., 275, 39529-39542.
[Jahns 1996] Jahns, T. Unusually stable NAD-specific glutamate dehydrogenase from the alkaliphile Amphibacillus xylanus (1996), Antonie van Leeuwenhoek, 70, 89-95.
[Kujo 1998] Kujo, C.; Ohshima, T. Enzymological characteristics of the hyperthermostable NAD-dependent glutamate dehydrogenase from the archaeon Pyrobaculum islandicum and effects of denaturants and organic solvents (1998), Appl. Environ. Microbiol., 64, 2152-2157.
[Lebbink 1999] Lebbink, J.H.; Knapp, S.; van der Oost, J.; Rice, D.; Ladenstein, R.; de Vos, W.M. Engineering activity and stability of Thermotoga maritima glutamate dehydrogenase. II: construction of a 16-residue ion-pair network at the subunit interface (1999), J. Mol. Biol., 289, 357-369.
[Cho 1995] Cho, S.W.; Lee, J.; Choi, S.Y. Two soluble forms of glutamate dehydrogenase isoproteins from bovine brain (1995), Eur. J. Biochem., 233, 340-346.
[Camardella 2002b] Camardella, L.; di Fraia, R.; Antignani, A.; Ciardiello, M.A.; di Prisco, G.; Coleman, J.K.; Buchon, L.; Guespin, J.; Russell, N.J. The antarctic Psychrobacter sp. TAD1 has two cold-active glutamate dehydrogenases with different cofactor specificities. Characterisation of the NAD+-dependent enzyme (2002), Comp. Biochem. Physiol. A, 131A, 559-567.
[Bonete 2003] Bonete, M.J.; Perez-Pomares, F.; Diaz, S.; Ferrer, J.; Oren, A. Occurrence of two different glutamate dehydrogenase activities in the halophilic bacterium Salinibacter ruber (2003), FEMS Microbiol. Lett., 226, 181-186.
[Goda 2005] Goda, S.; Kojima, M.; Nishikawa, Y.; Kujo, C.; Kawakami, R.; Kuramitsu, S.; Sakuraba, H.; Hiragi, Y.; Ohshima, T. Intersubunit interaction induced by subunit rearrangement is essential for the catalytic activity of the hyperthermophilic glutamate dehydrogenase from Pyrobaculum islandicum (2005), Biochemistry, 44, 15304-15313.
[Paradisi 2005a] Paradisi, F.; Dean, J.L.; Geoghegan, K.F.; Engel, P.C. Spontaneous chemical reversion of an active site mutation: deamidation of an asparagine residue replacing the catalytic aspartic acid of glutamate dehydrogenase (2005), Biochemistry, 44, 3636-3643.
[Khan 2005a] Khan, I.H.; Kim, H.; Ashida, H.; Ishikawa, T.; Shibata, H.; Sawa, Y. Altering the substrate specificity of glutamate dehydrogenase from Bacillus subtilis by site-directed mutagenesis (2005), Biosci. Biotechnol. Biochem., 69, 1802-1805.
[Khan 2005b] Khan, M.I.; Ito, K.; Kim, H.; Ashida, H.; Ishikawa, T.; Shibata, H.; Sawa, Y. Molecular properties and enhancement of thermostability by random mutagenesis of glutamate dehydrogenase from Bacillus subtilis (2005), Biosci. Biotechnol. Biochem., 69, 1861-1870.
[Lee 2005] Lee, K.H.; Huh, J.W.; Choi, M.M.; Yoon, S.Y.; Yang, S.J.; Hong, H.N.; Cho, S.W. Regulation of glutamate level in rat brain through activation of glutamate dehydrogenase by Corydalis ternata (2005), Exp. Mol. Med., 37, 371-377.
[Diaz 2006] Diaz, S.; Perez-Pomares, F.; Pire, C.; Ferrer, J.; Bonete, M.J. Gene cloning, heterologous overexpression and optimized refolding of the NAD-glutamate dehydrogenase from Haloferax mediterranei (2006), Extremophiles, 10, 105-115.
[Paradisi 2005b] Paradisi, F.; Woolfson, R.; Geoghegan, K.F.; Engel, P.C. Identification of the residue responsible for catalysing regeneration of activity in the inactive glutamate dehydrogenase mutant D165N (2005), FEBS Lett., 579, 2830-2832.
[Hamza 2007] Hamza, M.A.; Martin, S.R.; Engel, P.C. The contribution of tryptophan residues to conformational changes in clostridial glutamate dehydrogenase - W64 and W449 as mediators of the cooperative response to glutamate (2007), FEBS J., 274, 4126-4134.
[Carrigan 2007] Carrigan, J.B.; Engel, P.C. Probing the determinants of coenzyme specificity in Peptostreptococcus asaccharolyticus glutamate dehydrogenase by site-directed mutagenesis (2007), FEBS J., 274, 5167-5174.
[Forde 2007] Forde, B.G.; Lea, P.J. Glutamate in plants: metabolism, regulation, and signalling (2007), J. Exp. Bot., 58, 2339-2358.
[Kawakami 2007] Kawakami, R.; Sakuraba, H.; Ohshima, T. Gene cloning and characterization of the very large NAD-dependent L-glutamate dehydrogenase from the psychrophile Janthinobacterium lividum, isolated from cold soil (2007), J. Bacteriol., 189, 5626-5633.
[Bolivar 2009] Bolivar, J.; Mateo, C.; Rocha-Martin, J.; Cava, F.; Berenguer, J.; Fernandez-Lafuente, R.; Guisan, J. The adsorption of multimeric enzymes on very lowly activated supports involves more enzyme subunits: Stabilization of a glutamate dehydrogenase from Thermus thermophilus by immobilization on heterofunctional supports (2009), Enzyme Microb. Technol., 44, 139-144.
[Zhang 2009] Zhang, Y.; Lu, N.; Gao, Z. Hemin-H2O2-NO2(-) induced protein oxidation and tyrosine nitration are different from those of SIN-1: a study on glutamate dehydrogenase nitrative/oxidative modification (2009), Int. J. Biochem. Cell Biol., 41, 907-915.
[Mailloux 2009] Mailloux, R.J.; Singh, R.; Brewer, G.; Auger, C.; Lemire, J.; Appanna, V.D. alpha-Ketoglutarate dehydrogenase and glutamate dehydrogenase work in tandem to modulate the antioxidant alpha-ketoglutarate during oxidative stress in Pseudomonas fluorescens (2009), J. Bacteriol., 191, 3804-3810.
[Sharkey 2009] Sharkey, M.A.; Engel, P.C. Modular coenzyme specificity: a domain-swopped chimera of glutamate dehydrogenase (2009), Proteins, 77, 268-278.
[Griffin 2010] Griffin, J.; Engel, P.C. The -SH protection method for determining accurate K(d) values for enzyme-coenzyme complexes of NAD-dependent glutamate dehydrogenase and engineered mutants: evidence for nonproductive NADPH complexes (2010), Enzyme Res., 2010, 951472.
[Engel 2011] Engel, P.C. Making biochemistry count: life among the amino acid dehydrogenases (2011), Biochem. Soc. Trans., 39, 425-429.
[Ohshima 2012] Ohshima, T. Structural characteristics of active and inactive glutamate dehydrogenases from the hyperthermophile Pyrobaculum islandicum (2012), Biosci. Biotechnol. Biochem., 76, 1601-1610.
[Wakamatsu 2013a] Wakamatsu, T.; Higashi, C.; Ohmori, T.; Doi, K.; Ohshima, T. Biochemical characterization of two glutamate dehydrogenases with different cofactor specificities from a hyperthermophilic archaeon Pyrobaculum calidifontis (2013), Extremophiles, 17, 379-389.
[Sharkey 2012] Sharkey, M.A.; Gori, A.; Capone, M.; Engel, P.C. Reversal of the extreme coenzyme selectivity of Clostridium symbiosum glutamate dehydrogenase (2012), FEBS J., 279, 3003-3009.
[Oliveira 2012] Oliveira, T.; Panjikar, S.; Carrigan, J.B.; Hamza, M.; Sharkey, M.A.; Engel, P.C.; Khan, A.R. Crystal structure of NAD+-dependent Peptoniphilus asaccharolyticus glutamate dehydrogenase reveals determinants of cofactor specificity (2012), J. Struct. Biol., 177, 543-552.
[Tang 2011] Tang, Y.; Sieg, A.; Trotter, P.J. 13C-metabolic enrichment of glutamate in glutamate dehydrogenase mutants of Saccharomyces cerevisiae (2011), Microbiol. Res., 166, 521-530.
[BRENDA reference 726044] BRENDA reference 726044 
[Watanabe 2011] Watanabe, M.; Yumi, O.; Itoh, Y.; Yasuda, K.; Kamachi, K.; Ratcliffe, R.G. Deamination role of inducible glutamate dehydrogenase isoenzyme 7 in Brassica napus leaf protoplasts (2011), Phytochemistry, 72, 587-593.
[Fontaine 2013] Fontaine, J.X.; Terce-Laforgue, T.; Bouton, S.; Pageau, K.; Lea, P.J.; Dubois, F.; Hirel, B. Further insights into the isoenzyme composition and activity of glutamate dehydrogenase in Arabidopsis thaliana (2013), Plant Signal. Behav., 8, e23329.
[Kujo 1999] Kujo, C.; Sakuraba, H.; Nunoura, N.; Ohshima, T. The NAD-dependent glutamate dehydrogenase from the hyperthermophilic archaeon Pyrobaculum islandicum: cloning, sequencing, and expression of the enzyme gene(1) (1999), Biochim. Biophys. Acta, 1434, 365-371.
[Lyerly 1991] Lyerly, D.M.; Barroso, L.A.; Wilkins, T.D. Identification of the latex test-reactive protein of Clostridium difficile as glutamate dehydrogenase (1991), J. Clin. Microbiol., 29, 2639-2642.
[Girinathan 2014] Girinathan, B.P.; Braun, S.E.; Govind, R. Clostridium difficile glutamate dehydrogenase is a secreted enzyme that confers resistance to H2O2 (2014), Microbiology, 160, 47-55.
[Oliveira 2016] Oliveira, T.; Sharkey, M.; Engel, P.; Khan, A. Crystal structure of a chimaeric bacterial glutamate dehydrogenase (2016), Acta Crystallogr. Sect. F, 72, 462-466 .
[Joshi 2013] Joshi, C.; Pathan, E.; Punekar, N.; Tupe, S.; Kapadnis, B.; Deshpande, M. A biochemical correlate of dimorphism in a zygomycete Benjaminiella poitrasii Characterization of purified NAD-dependent glutamate dehydrogenase, a target for antifungal agents (2013), Antonie van Leeuwenhoek, 104, 25-36 .
[Kawakami 2014] Kawakami, R.; Sakuraba, H.; Ohshima, T. Identification of catalytic residues of a very large NAD-glutamate dehydrogenase from Janthinobacterium lividum by site-directed mutagenesis (2014), Biosci. Biotechnol. Biochem., 78, 2045-2050 .
[Wakamatsu 2013b] Wakamatsu, T.; Higashi, C.; Ohmori, T.; Doi, K.; Ohshima, T. Biochemical characterization of two glutamate dehydrogenases with different cofactor specificities from a hyperthermophilic archaeon Pyrobaculum calidifontis (2013), Extremophiles, 17, 379-389 .
[Grzechowiak 2020] Grzechowiak, M.; Sliwiak, J.; Jaskolski, M.; Ruszkowski, M. Structural studies of glutamate dehydrogenase (isoform 1) from Arabidopsis thaliana, an important enzyme at the branch-point between carbon and nitrogen metabolism (2020), Front. Plant Sci., 11, 754 .
[Mara 2018] Mara, P.; Fragiadakis, G.S.; Gkountromichos, F.; Alexandraki, D. The pleiotropic effects of the glutamate dehydrogenase (GDH) pathway in Saccharomyces cerevisiae (2018), Microb. Cell Fact., 17, 170 .
[Trotter 2020] Trotter, P.J.; Juco, K.; Le, H.T.; Nelson, K.; Tamayo, L.I.; Nicaud, J.M.; Park, Y.K. Glutamate dehydrogenases in the oleaginous yeast Yarrowia lipolytica (2020), Yeast, 37, 103-115 .